Reaction: H2O + 5-Formyltetrahydrofolate <-> L-Glutamate + 5-Formylpteroate (SABIO-RK)
MetaNetX Reaction: MNXR131608

Pseudomonas sp.: glutamate carboxypeptidase (EC 3.4.17.11), cpg2 (P06621). Source: Purification and properties of carboxypeptidase G2 from Pseudomonas sp. strain RS-16. Use of a novel triazine dye affinity method (PMID 3838935).
  - H2O + 5-Formyltetrahydrofolate => 5-Formylpteroate + L-Glutamate; cofactor Zn2+; rate law Michaelis-Menten; pH 7.3, 37 °C; Km(5-Formylpteroate) 0.00012 M, concentration(unknown compound) 1.667e-06 to 1.667e-05 katal l^-1, concentration(Zn2+) 0.00026 M